An enzyme

Reaction
* nitrite + NAD(P)+ + H2O = nitrate + NAD(P)H + H+

Reactions in KEGG
* Nitrite + NAD+ + H2O <=> Nitrate + NADH + H+ (R00794)
* Nitrite + NADP+ + H2O <=> Nitrate + NADPH + H+ (R00796)

Substrates
* nitrite; NAD+; NADP+; H2O

Products
* nitrate; NADH; NADPH; H+

Pathways
* Nitrogen metabolism (map00910)
* Metabolic pathways (map01100)
* Microbial metabolism in diverse environments (map01120)
* Nitrogen cycle (map01310)

The enzyme described above: nitrate reductase [NAD(P)H]
EC 1.7.1.2
Class: Oxidoreductases > Acting on other nitrogenous compounds as donors > With NAD+ or NADP+ as acceptor
Systematic name: nitrite:NAD(P)+ oxidoreductase
Also called: assimilatory nitrate reductase ( ambiguous); assimilatory NAD(P)H-nitrate reductase; NAD(P)H bispecific nitrate reductase; nitrate reductase (reduced nicotinamide adenine dinucleotide (phosphate)); nitrate reductase NAD(P)H; NAD(P)H-nitrate reductase; nitrate reductase [NAD(P)H2]; NAD(P)H2:nitrate oxidoreductase

Comment
* An iron-sulfur molybdenum flavoprotein.

Orthologs
* nitrate reductase (NAD(P)H) (NR, K10534): Arabidopsis NIA2, NIA1

History
* EC 1.7.1.2 created 1961 as EC 1.6.6.2, transferred 2002 to EC 1.7.1.2

References
* Nason A. Nitrate reductases. In: Boyer PD, Lardy H, Myrback K (eds). The Enzymes. 2nd ed. Vol. 7. New York: Academic Press; 1963. p. 587-607.
* Paneque A et al. Flavin nucleotide nitrate reductase from spinach. Biochim Biophys Acta 109:79-85 (1965) PMID:5864033
* Campbell WH. Structure and function of eukaryotic NAD(P)H:nitrate reductase. Cell Mol Life Sci 58:194-204 (2001) PMID:11289301
* Berks BC et al. Enzymes and associated electron transport systems that catalyse the respiratory reduction of nitrogen oxides and oxyanions. Biochim Biophys Acta 1232:97-173 (1995) PMID:8534676
